Reaction: ATP + 2-Deoxyglucose <-> ADP + 2-Deoxyglucose 6-phosphate (SABIO-RK)

Bos taurus: hexokinase (EC 2.7.1.1). Source: Competitive inhibition of liver glucokinase by its regulatory protein (PMID 1889417).
  ATP + 2-Deoxyglucose => 2-Deoxyglucose 6-phosphate + ADP; tissue heart; pH 7.1, 30 °C; concentration(2-Deoxyglucose) 5e-05 M, Km(2-Deoxyglucose) 0.000125 M, concentration(unknown compound) 2.5e-07 katal l^-1, concentration(ATP) 0.001 M
Bos taurus: hexokinase (EC 2.7.1.1), HK1 (P27595). Source: Insulin does not change the intracellular distribution of hexokinase in rat heart (PMID 9755073).
  ATP + 2-Deoxyglucose => 2-Deoxyglucose 6-phosphate + ADP; tissue heart; inhibited by Glucose 6-phosphate; rate law Noncompetitive inhibition; pH 7.5, 22 °C; concentration(Glucose 6-phosphate) 0 to 0.0001 M, concentration(ATP) 0.0067 M, Ki(Glucose 6-phosphate) 2.1e-06 M, concentration(unknown compound) 5e-06 to 6e-05 mg/ml
  2-Deoxyglucose + ATP => ADP + 2-Deoxyglucose 6-phosphate; tissue heart; rate law Michaelis-Menten; pH 7.5, 22 °C; concentration(2-Deoxyglucose) 0.00038 to 0.0018 M, Vmax 0.00028 katal g^-1, Km(2-Deoxyglucose) 0.000133 M, concentration(ATP) 0.0067 M, concentration(unknown compound) 5e-06 to 6e-05 mg/ml
Bufo marinus: glucokinase (EC 2.7.1.2). Source: Competitive inhibition of liver glucokinase by its regulatory protein (PMID 1889417).
  ATP + 2-Deoxyglucose => 2-Deoxyglucose 6-phosphate + ADP; tissue liver; inhibited by Palmitoyl-CoA; rate law Competitive inhibition; pH 7.1, 30 °C; concentration(Palmitoyl-CoA) 0 to 1e-05 M, concentration(unknown compound) 2.5e-07 katal l^-1, concentration(ATP) 0.001 M, Ki(Palmitoyl-CoA) 6e-07 M, concentration(2-Deoxyglucose) 0.001 M
Homo sapiens: glucokinase (EC 2.7.1.2), GCK (P35557). Source: Site-directed mutagenesis studies on the determinants of sugar specificity and cooperative behavior of human ß-cell Glucokinase (PMID 7961659).
  2-Deoxyglucose + ATP => 2-Deoxyglucose 6-phosphate + ADP; tissue pancreatic beta cell; rate law Hill Cooperativity; recombinant; pH 7.5, 30 °C; kcat 56.7 s^-1, Hill constant(2-Deoxyglucose) 0.018 ± 0.0025 M, concentration(2-Deoxyglucose) 0.005 to 1.8 M, Hill coefficient(2-Deoxyglucose) 1.47 ± 0.12, concentration(ATP) 0.001 M
  2-Deoxyglucose + ATP => 2-Deoxyglucose 6-phosphate + ADP; tissue pancreatic beta cell
  ATP + 2-Deoxyglucose => 2-Deoxyglucose 6-phosphate + ADP; tissue pancreatic beta cell
  2-Deoxyglucose + ATP => ADP + 2-Deoxyglucose 6-phosphate; tissue pancreatic beta cell
  ATP + 2-Deoxyglucose => ADP + 2-Deoxyglucose 6-phosphate; tissue pancreatic beta cell
Rattus norvegicus: hexokinase (EC 2.7.1.1).
  ATP + 2-Deoxyglucose => 2-Deoxyglucose 6-phosphate + ADP; rate law Competitive inhibition; pH 6.9, 30 °C; specific enz. activity 3.333e-05 katal l^-1, concentration(ATP) 0.00022 to 0.0037 M, Ki(Cr(III)-ATP) 0.0045 ± 2e-05 M, concentration(2-Deoxyglucose) 0.18 M, concentration(Cr(III)-ATP) 0 to 2e-05 M
Rattus norvegicus: hexokinase (EC 2.7.1.1), Hk1 (P05708). Source: Competitive inhibition of liver glucokinase by its regulatory protein (PMID 1889417).
  2-Deoxyglucose + ATP => 2-Deoxyglucose 6-phosphate + ADP; tissue brain; pH 7.1, 30 °C; Km(2-Deoxyglucose) 0.0001 M, concentration(unknown compound) 2.5e-07 katal l^-1, concentration(ATP) 0.001 M, concentration(2-Deoxyglucose) 5e-05 M
Rattus norvegicus: hexokinase (EC 2.7.1.1), Gck (P17712). Source: Kinetic studies of rat liver hekokinase D('glucokinase') in non-co-operative conditions show an ordered mechanism with MgADP as the last product to be released (PMID 12513690).
  ATP + 2-Deoxyglucose => 2-Deoxyglucose 6-phosphate + ADP; tissue liver; rate law Sequential Bi Bi; pH 8, 30 °C; Km(ATP) 0.00056 ± 5e-05 M, concentration(ATP) 0.00022 to 0.00355 M, concentration(2-Deoxyglucose) 0.02 to 0.18 M, Ki(2-Deoxyglucose) 0.0407 ± 0.0023 M, Km(2-Deoxyglucose) 0.0192 ± 0.0023 M
  ATP + 2-Deoxyglucose => 2-Deoxyglucose 6-phosphate + ADP; tissue liver; inhibited by N-Acetylglucosamine; rate law Mixed inhibition; pH 8, 30 °C; Ki(N-Acetylglucosamine) 0.0008 ± 1e-05 M, concentration(ATP) 0.00056 to 0.00448 M, Ki(N-Acetylglucosamine) 0.00039 ± 4e-05 M, concentration(N-Acetylglucosamine) 0.0002 to 0.001 M
  ATP + 2-Deoxyglucose => 2-Deoxyglucose 6-phosphate + ADP; tissue liver; inhibited by Cr(III)-ATP; rate law Uncompetitive inhibition; pH 6.9, 30 °C; Ki(Cr(III)-ATP) 0.00392 ± 0.00028 M, specific enz. activity 3.333e-05 katal l^-1, concentration(ATP) 0.0037 M, concentration(Cr(III)-ATP) 0 to 2e-05 M, concentration(2-Deoxyglucose) 0.01 to 0.18 M
  2-Deoxyglucose + ATP => 2-Deoxyglucose 6-phosphate + ADP; tissue liver; inhibited by AMP; rate law Uncompetitive inhibition; pH 8, 30 °C; Ki(AMP) 0.0117 ± 0.0007 M, concentration(AMP) 0 to 0.04 M, concentration(2-Deoxyglucose) 0.025 to 0.18 M, concentration(ATP) 0.0036 M
  2-Deoxyglucose + ATP => 2-Deoxyglucose 6-phosphate + ADP; tissue liver; inhibited by AMP; rate law Competitive inhibition; pH 8, 30 °C; concentration(AMP) 0 to 0.04 M, concentration(ATP) 0.00039 to 0.0036 M, Ki(AMP) 0.0106 ± 0.0005 M
  ATP + 2-Deoxyglucose => 2-Deoxyglucose 6-phosphate + ADP; tissue liver; inhibited by N-Acetylglucosamine; rate law Competitive inhibition; pH 8, 30 °C; Ki(N-Acetylglucosamine) 0.00063 ± 4e-05 M, concentration(N-Acetylglucosamine) 0.0002 to 0.001 M, concentration(2-Deoxyglucose) 0.0192 to 0.1728 M
Rattus norvegicus: hexokinase (EC 2.7.1.1), Hk2 (P27881). Source: Insulin does not change the intracellular distribution of hexokinase in rat heart (PMID 9755073).
  2-Deoxyglucose + ATP => 2-Deoxyglucose 6-phosphate + ADP; tissue heart muscle; rate law Michaelis-Menten; pH 7.5, 22 °C; Km(2-Deoxyglucose) 0.000304 ± 5.67e-05 M, concentration(2-Deoxyglucose) 0.00038 to 0.0018 M, concentration(ATP) 0.0067 M, Vmax 1.277e-10 ± 2.133e-11 katal l^-1
  ATP + 2-Deoxyglucose => 2-Deoxyglucose 6-phosphate + ADP; tissue heart muscle; rate law Michaelis-Menten; pH 7.5, 22 °C; Vmax 2.683e-10 ± 3e-11 katal l^-1, concentration(ATP) 0.0067 M, concentration(2-Deoxyglucose) 0.00038 to 0.0018 M, Km(2-Deoxyglucose) 0.000246 ± 2.72e-05 M
  ATP + 2-Deoxyglucose => ADP + 2-Deoxyglucose 6-phosphate; tissue heart muscle; rate law Michaelis-Menten; pH 7.5, 22 °C; concentration(ATP) 0.0067 M, concentration(2-Deoxyglucose) 0.00038 to 0.0018 M, Km(2-Deoxyglucose) 0.000451 ± 0.000105 M, Vmax 2.883e-10 ± 5.217e-11 katal l^-1
  ATP + 2-Deoxyglucose => 2-Deoxyglucose 6-phosphate + ADP; tissue heart muscle; rate law Michaelis-Menten; pH 7.5, 22 °C; Km(2-Deoxyglucose) 0.00065 ± 0.000263 M, concentration(2-Deoxyglucose) 0.00038 to 0.0018 M, concentration(ATP) 0.0067 M, Vmax 1.385e-10 ± 2.717e-11 katal l^-1
  2-Deoxyglucose + ATP => 2-Deoxyglucose 6-phosphate + ADP; tissue heart muscle; rate law Michaelis-Menten; pH 7.5, 22 °C; Km(2-Deoxyglucose) 0.000316 ± 0.000107 M, concentration(ATP) 0.0067 M, concentration(2-Deoxyglucose) 0.00038 to 0.0018 M, Vmax 1.265e-10 ± 2.55e-11 katal l^-1
  ATP + 2-Deoxyglucose => ADP + 2-Deoxyglucose 6-phosphate; tissue heart muscle; rate law Michaelis-Menten; pH 7.5, 22 °C; Vmax 2.033e-10 ± 2.117e-11 katal l^-1, Km(2-Deoxyglucose) 0.000248 ± 1.94e-05 M, concentration(2-Deoxyglucose) 0.00038 to 0.0018 M, concentration(ATP) 0.0067 M
  2-Deoxyglucose + ATP => ADP + 2-Deoxyglucose 6-phosphate; tissue heart muscle; rate law Michaelis-Menten; pH 7.5, 22 °C; Km(2-Deoxyglucose) 0.000327 ± 6.39e-05 M, concentration(ATP) 0.0067 M, concentration(2-Deoxyglucose) 0.00038 to 0.0018 M, Vmax 2.3e-10 ± 4.8e-11 katal l^-1
  2-Deoxyglucose + ATP => ADP + 2-Deoxyglucose 6-phosphate; tissue heart muscle; rate law Michaelis-Menten; pH 7.5, 22 °C; Km(2-Deoxyglucose) 0.000237 ± 8.31e-05 M, concentration(ATP) 0.0067 M, Vmax 8.484e-11 ± 2.75e-11 katal l^-1, concentration(2-Deoxyglucose) 0.00038 to 0.0018 M
Rattus norvegicus: hexokinase (EC 2.7.1.1), Hk2 (P27881), Hk3 (P27926). Source: Substrate specificity of hexokinases (PMID 13758791).
  2-Deoxyglucose + ATP => 2-Deoxyglucose 6-phosphate + ADP; tissue liver; rate law Michaelis-Menten; pH 7.4, 30 °C; concentration(ATP) 0.002 M, Km(2-Deoxyglucose) 9e-05 M
Rattus norvegicus: hexokinase (EC 2.7.1.1), Hk3 (P27926), Hk2 (P27881). Source: Substrate specificity of hexokinases (PMID 13758791).
  2-Deoxyglucose + ATP => 2-Deoxyglucose 6-phosphate + ADP; tissue intestine; rate law Michaelis-Menten; pH 7.4, 30 °C; Km(2-Deoxyglucose) 9e-05 M, concentration(ATP) 0.002 M
  ATP + 2-Deoxyglucose => ADP + 2-Deoxyglucose 6-phosphate; tissue kidney; rate law Michaelis-Menten; pH 7.4, 30 °C; Km(2-Deoxyglucose) 4e-05 M, concentration(ATP) 0.002 M
Rattus norvegicus: glucokinase (EC 2.7.1.2), Gck (P17712). Source: Competitive inhibition of liver glucokinase by its regulatory protein (PMID 1889417).
  ATP + 2-Deoxyglucose => ADP + 2-Deoxyglucose 6-phosphate; tissue liver; pH 7.1, 30 °C; concentration(ATP) 0.001 M, Km(2-Deoxyglucose) 0.009 M, concentration(2-Deoxyglucose) 0.005 M, concentration(unknown compound) 2.5e-07 katal l^-1
  ATP + 2-Deoxyglucose => ADP + 2-Deoxyglucose 6-phosphate; tissue liver; inhibited by Palmitoyl-CoA; rate law Competitive inhibition; pH 7.1, 30 °C; concentration(2-Deoxyglucose) 0.005 M, concentration(ATP) 0.001 M, concentration(unknown compound) 2.5e-07 katal l^-1, concentration(Palmitoyl-CoA) 0 to 1e-05 M, Ki(Palmitoyl-CoA) 3.5e-06 M
Sulfolobus tokodaii: hexokinase (EC 2.7.1.1), ST2354 (Q96Y14). Source: Identification and characterization of an ATP-dependent hexokinase with broad substrate specificity from the hyperthermophilic archaeon Sulfolobus tokodaii (PMID 16484213).
  ATP + 2-Deoxyglucose => ADP + 2-Deoxyglucose 6-phosphate; rate law Michaelis-Menten; recombinant; pH 7.5, 50 °C; kcat/Km(2-Deoxyglucose) 1.7e+05 M^-1 s^-1, concentration(ATP) 0.002 M, concentration(2-Deoxyglucose) 0.0001 to 0.003 M, Km(2-Deoxyglucose) 0.00044 ± 1e-05 M, Vmax 0.002333 ± 1.833e-05 mol s^-1 g^-1
Sus scrofa: glucokinase (EC 2.7.1.2). Source: Competitive inhibition of liver glucokinase by its regulatory protein (PMID 1889417).
  2-Deoxyglucose + ATP => 2-Deoxyglucose 6-phosphate + ADP; tissue liver; inhibited by Palmitoyl-CoA; rate law Competitive inhibition; pH 7.1, 30 °C; concentration(Palmitoyl-CoA) 0 to 1e-05 M, concentration(2-Deoxyglucose) 0.002 M, concentration(unknown compound) 2.5e-07 katal l^-1, Ki(Palmitoyl-CoA) 1.6e-06 M, concentration(ATP) 0.001 M
Thermoproteus tenax: hexokinase (EC 2.7.1.1), hxk (Q7ZAH1). Source: The hexokinase of the hyperthermophile Thermoproteus tenax. ATP-dependent hexokinases and ADP-dependent glucokinases, teo alternatives for glucose phosphorylation in Archaea (PMID 12626506).
  ATP + 2-Deoxyglucose => ADP + 2-Deoxyglucose 6-phosphate; rate law Michaelis-Menten; recombinant; pH 7.5, 50 °C; concentration(ATP) 0.002 M, Km(2-Deoxyglucose) 0.000187 M, concentration(2-Deoxyglucose) 0.02 M, concentration(unknown compound) 0.01 to 0.02 mg/ml, Vmax 0.0004267 katal g^-1